trans-resveratrol di-O-methyltransferase
EC 2.1.1.240
Class: Transferases > Transferring one-carbon groups > Methyltransferases
Systematic name: S-adenosyl-L-methionine:trans-resveratrol 3,5-O-dimethyltransferase
Also called: ROMT; resveratrol O-methyltransferase; pterostilbene synthase

[Reaction]
- 2 S-adenosyl-L-methionine + trans-resveratrol = 2 S-adenosyl-L-homocysteine + pterostilbene (overall reaction)
- (1a) S-adenosyl-L-methionine + trans-resveratrol = S-adenosyl-L-homocysteine + 3-methoxy-4',5-dihydroxy-trans-stilbene
- (1b) S-adenosyl-L-methionine + 3-methoxy-4',5-dihydroxy-trans-stilbene = S-adenosyl-L-homocysteine + pterostilbene

[Reactions in KEGG]
- 2 S-Adenosyl-L-methionine + Resveratrol <=> 2 S-Adenosyl-L-homocysteine + Pterostilbene (R09872)
- S-Adenosyl-L-methionine + Resveratrol <=> S-Adenosyl-L-homocysteine + 3-Methoxy-4',5-dihydroxy-trans-stilbene (R09870)
- S-Adenosyl-L-methionine + 3-Methoxy-4',5-dihydroxy-trans-stilbene <=> S-Adenosyl-L-homocysteine + Pterostilbene (R09871)

[Substrates]
- S-adenosyl-L-methionine; trans-resveratrol; 3-methoxy-4',5-dihydroxy-trans-stilbene

[Products]
- S-adenosyl-L-homocysteine; pterostilbene; 3-methoxy-4',5-dihydroxy-trans-stilbene

[Pathways]
- Stilbenoid, diarylheptanoid and gingerol biosynthesis (map00945)
- Biosynthesis of secondary metabolites (map01110)

[Comment]
- The enzyme catalyses the biosynthesis of pterostilbene from resveratrol.

[Orthologs]
- trans-resveratrol di-O-methyltransferase (ROMT, K16040)

[History]
- EC 2.1.1.240 created 2012

[References]
- Schmidlin L et al. A stress-inducible resveratrol O-methyltransferase involved in the biosynthesis of pterostilbene in grapevine. Plant Physiol 148:1630-9 (2008) PMID:18799660
